Organism: Homo sapiens
Source: CollecTRI
Content: signed transcription factor to target gene interactions collected from curated and text-mined resources

Activated targets (19):
- CYP7A1 (cytochrome P450 family 7 subfamily A member 1): ExTRI, GEREDB, SIGNOR; PMID 15143151, 16891307
- ERBB2 (erb-b2 receptor tyrosine kinase 2): ExTRI, GEREDB; PMID 10698518, 19109434, 19383905
- KLF10 (KLF transcription factor 10): GEREDB; PMID 18483178
- SERPINE1 (serpin family E member 1): ExTRI, GEREDB, NTNU curated; PMID 15688032, 16423881
- TWIST1 (twist family bHLH transcription factor 1): ExTRI, NTNU curated; PMID 19383905
- ABCA1 (ATP binding cassette subfamily A member 1): ExTRI, GOA; PMID 14764426, 15774904
- APOC3 (apolipoprotein C3): ExTRI, SIGNOR; PMID 16891307
- APOA5 (apolipoprotein A5): SIGNOR; PMID 16891307
- NR3C1 (nuclear receptor subfamily 3 group C member 1): ExTRI, GEREDB, NTNU curated; PMID 14551261, 16186500
- ALDOB (aldolase, fructose-bisphosphate B): SIGNOR; PMID 16891307
- HNF1A (HNF1 homeobox A): GEREDB; PMID 9812974
- CDKN1A (cyclin dependent kinase inhibitor 1A): TRRUST; PMID 15286705
- OTC (ornithine transcarbamylase): SIGNOR; PMID 16891307
- CSF1 (colony stimulating factor 1): GEREDB; PMID 19109434
- PCK2 (phosphoenolpyruvate carboxykinase 2, mitochondrial): SIGNOR; PMID 16891307
- RARA (retinoic acid receptor alpha): SIGNOR; PMID 16606617
- EPO (erythropoietin): ExTRI, TRRUST; PMID 20368990
- AR (androgen receptor): ExTRI, GEREDB; PMID 11673464, 12163482, 15514032, 23145053
- LTF (lactotransferrin): GEREDB; PMID 15525592

Targets with no sign in the literature, counted as activated by default (72):
- ADIPOQ (adiponectin, C1Q and collagen domain containing): ExTRI, NTNU curated; PMID 18584035
- ADRB1 (adrenoceptor beta 1): ExTRI; PMID 19812390
- AGT (angiotensinogen): ExTRI; PMID 17495236
- BGLAP (bone gamma-carboxyglutamate protein): ExTRI; PMID 17218095, 17786964
- C3 (complement C3): ExTRI; PMID 11682626
- CARM1 (coactivator associated arginine methyltransferase 1): ExTRI; PMID 14966289, 15988012
- CCNA2 (cyclin A2): ExTRI; PMID 21550420
- CCND1 (cyclin D1): ExTRI; PMID 21163886, 22542550
- CD24 (CD24 molecule): ExTRI; PMID 24648347
- CDK2 (cyclin dependent kinase 2): ExTRI; PMID 21550420
- CREBBP (CREB binding lysine acetyltransferase): ExTRI; PMID 10594042, 10777539, 11463834, 11747826, 12748280, 14966289, 15671023, 17244199, 17400812, 18193094, 19194461, 9223281 and 1 more
- CRH (corticotropin releasing hormone): ExTRI; PMID 18006628, 19416907
- CSN2 (casein beta): ExTRI; PMID 12954634
- CXCL8 (C-X-C motif chemokine ligand 8): ExTRI, GEREDB; PMID 12163591
- CYP11A1 (cytochrome P450 family 11 subfamily A member 1): ExTRI; PMID 18511507, 19067654
- CYP2B6 (cytochrome P450 family 2 subfamily B member 6): ExTRI; PMID 16882880
- CYP2C9 (cytochrome P450 family 2 subfamily C member 9): ExTRI; PMID 16882880
- CYP3A4 (cytochrome P450 family 3 subfamily A member 4): ExTRI; PMID 16455805, 17429319, 18299335, 19077665, 23179081
- CYP4F12 (cytochrome P450 family 4 subfamily F member 12): ExTRI; PMID 19129222
- DIO1 (iodothyronine deiodinase 1): ExTRI; PMID 17344214
- EGFR (epidermal growth factor receptor): ExTRI; PMID 22542550
- EP300 (EP300 lysine acetyltransferase): ExTRI; PMID 14966289
- ERRFI1 (ERBB receptor feedback inhibitor 1): ExTRI; PMID 19439667
- ESR1 (estrogen receptor 1): ExTRI; PMID 12630920, 14500565, 21343398
- ESR2 (estrogen receptor 2): ExTRI; PMID 14500565
- FLII (FLII actin remodeling protein): ExTRI; PMID 15988012
- GTF2B (general transcription factor IIB): ExTRI; PMID 16651265
- HSD3B2 (hydroxy-delta-5-steroid dehydrogenase, 3 beta- and steroid delta-isomerase 2): ExTRI; PMID 18511507
- IFNG (interferon gamma): ExTRI; PMID 12933903
- IL6 (interleukin 6): ExTRI; PMID 17495236
- ITGA5 (integrin subunit alpha 5): ExTRI; PMID 21343398
- KAT2B (lysine acetyltransferase 2B): ExTRI; PMID 10777539, 10809234, 12163591
- KDM3A (lysine demethylase 3A): ExTRI; PMID 19194461
- KLK3 (kallikrein related peptidase 3): ExTRI; PMID 15923603
- KLRC3 (killer cell lectin like receptor C3): ExTRI; PMID 17395694
- LEP (leptin): ExTRI; PMID 17344214
- MAPK1 (mitogen-activated protein kinase 1): ExTRI; PMID 17495236
- MED1 (mediator complex subunit 1): ExTRI; PMID 21593191
- MMP2 (matrix metallopeptidase 2): ExTRI; PMID 22693611
- MSH6 (mutS homolog 6): ExTRI; PMID 10454563, 11747826, 14966289
- NCOA3 (nuclear receptor coactivator 3): ExTRI; PMID 19305643
- NHERF2 (NHERF family PDZ scaffold protein 2): ExTRI; PMID 24771346
- NR0B2 (nuclear receptor subfamily 0 group B member 2): IntAct; PMID 25720568
- NR4A1 (nuclear receptor subfamily 4 group A member 1): ExTRI; PMID 15155786
- NR5A2 (nuclear receptor subfamily 5 group A member 2): ExTRI; PMID 19067654
- NRIP1 (nuclear receptor interacting protein 1): ExTRI; PMID 10612426, 23547260
- OGA (O-GlcNAcase): ExTRI; PMID 24750843
- OXT (oxytocin/neurophysin I prepropeptide): ExTRI; PMID 22434086
- PAWR (pro-apoptotic WT1 regulator): ExTRI; PMID 24648347
- PLAC1 (placenta associated 1): ExTRI; PMID 24304549
- POLR2F (RNA polymerase II, I and III subunit F): ExTRI; PMID 16254015
- PPARGC1A (PPARG coactivator 1 alpha): ExTRI; PMID 16891307, 18511507, 19194461
- PPM1D (protein phosphatase, Mg2+/Mn2+ dependent 1D): ExTRI; PMID 16352595
- PRL (prolactin): ExTRI; PMID 10406465
- PSMD4 (proteasome 26S subunit ubiquitin receptor, non-ATPase 4): ExTRI; PMID 10454563
- RAC3 (Rac family small GTPase 3): ExTRI; PMID 19305643
- RRP8 (ribosomal RNA processing 8): ExTRI; PMID 14966289
- S100B (S100 calcium binding protein B): ExTRI, GEREDB; PMID 20145129, 21654685
- SCNN1A (sodium channel epithelial 1 subunit alpha): ExTRI; PMID 17105732, 20054001
- SELE (selectin E): ExTRI; PMID 15671023
- SFTPB (surfactant protein B): ExTRI, GEREDB; PMID 10617585
- SIRT1 (sirtuin 1): ExTRI; PMID 19934264
- SMARCC1 (SWI/SNF related BAF chromatin remodeling complex subunit C1): ExTRI; PMID 15923603
- SRA1 (steroid receptor RNA activator 1): ExTRI; PMID 19305643
- SRC (SRC proto-oncogene, non-receptor tyrosine kinase): ExTRI; PMID 17400812, 17495236, 19305643
- STC1 (stanniocalcin 1): ExTRI; PMID 19706513
- TAC1 (tachykinin precursor 1): ExTRI; PMID 24750843
- TNF (tumor necrosis factor): ExTRI; PMID 12163591
- TP53 (tumor protein p53): GEREDB; PMID 10551785
- UBE2C (ubiquitin conjugating enzyme E2 C): ExTRI; PMID 21593191
- UCP1 (uncoupling protein 1): ExTRI; PMID 19194461
- VEGFA (vascular endothelial growth factor A): ExTRI; PMID 22542550

Transcription factor: NCOA1 (nuclear receptor coactivator 1)
